Reaction: dTDP-4-oxo-2-deoxy-beta-L-xylose:NADP+ oxidoreductase
KEGG reaction R11474

Equation:
dTDP-4-oxo-2-deoxy-alpha-D-pentos-2-ene + NADPH + H+ <=> dTDP-4-oxo-2-deoxy-beta-L-xylose + NADP+

Compounds:
  NADPH (C00005, C21H30N7O17P3)
  NADP+ (C00006, C21H29N7O17P3)
  H+ (C00080, H)
  dTDP-4-oxo-2-deoxy-alpha-D-pentos-2-ene (C21352, C15H20N2O14P2)
  dTDP-4-oxo-2-deoxy-beta-L-xylose (C21353, C15H22N2O14P2)

Substrate-product pairs:
  dTDP-4-oxo-2-deoxy-alpha-D-pentos-2-ene / dTDP-4-oxo-2-deoxy-beta-L-xylose (RC01516)

Pathways:
  Polyketide sugar unit biosynthesis (map00523)
  Biosynthesis of secondary metabolites (map01110)

Enzymes:
  (EC 1.1.1.-)

Orthologs:
  NDP-hexose C3-ketoreductase / dTDP-4-oxo-2-deoxy-alpha-D-pentos-2-ene 2,3-reductase (eryBII, tylCII, K13315)

Comment:
  deduced reaction
